CDP-diacylglycerol degradation in Salmonella paratyphi B (strain ATCC BAA-1250 / SPB7)

Class: Phospholipid metabolism

Sub-pathway: phosphatidate from CDP-diacylglycerol
Step 1 of 1: CDP-diacylglycerol pyrophosphatase, gene cdh (SPAB_05037), UniProt A9MZF0, EC 3.6.1.26
  a CDP-1,2-diacyl-sn-glycerol + H2O = a 1,2-diacyl-sn-glycero-3-phosphate + CMP + 2 H(+) [RHEA:15221]
  Location: Cell inner membrane; Single-pass membrane protein
  Evidence for the pathway: by sequence model
